Type: protein
Organism: Homo sapiens

Targets:
- [this protein] up-regulates the activity of GIGYF1 by binding. PMID 20878056
- [this protein] up-regulates the activity of GIGYF2 by binding. PMID 20878056
- [this protein] is a component of CCR4-NOT complex (complex). PMID 19558367

Regulator: CNOT9
Identifier: Q92600
Protein name: CCR4-NOT transcription complex subunit 9